Reaction: O2 + 2-Oxoglutarate + 2'-Deoxymugineic acid <-> CO2 + Succinate + Mugineic acid (SABIO-RK)